isochorismoyl-L-glutamate (cpd48229) in ModelSEED biochemistry

formula C15H14NO9, charge -3, mass 352.277; SMILES C=C(O[C@H]1C=CC=C(C(=O)[O-])[C@@H]1O)C(=O)N[C@@H](CCC(=O)[O-])C(=O)[O-]; InChIKey SYHKPNAMUNWTOX-NHCYSSNCSA-K

Synonyms: isochorismate-9-glutamate

MetaCyc CPD-24912

Formed in:
- ATP + L-Glutamate + Isochorismate <=> PPi + AMP + H+ + isochorismoyl-L-glutamate (rxn57204)
Consumed in:
- isochorismoyl-L-glutamate => SALC + N-pyruvoyl-L-glutamate (rxn59115)